Reaction: ATP + Sedoheptulose 7-phosphate <-> ADP + Sedoheptulose 1,7-bisphosphate (SABIO-RK)

Oryctolagus cuniculus: 6-phosphofructokinase (EC 2.7.1.11). Source: Sedoheptulose-7-phosphate kinase activity of phosphofructokinase from the different tissues of rabbit (PMID 4272358).
  - ATP + Sedoheptulose 7-phosphate => ADP + Sedoheptulose 1,7-bisphosphate; tissue liver; activated by Phosphate, AMP, Ammonium sulfate; cofactor Mg2+; rate law Michaelis-Menten; pH 7.5, 25 °C; concentration(AMP) 0.000185 M, concentration(Ammonium sulfate) 0.005 M, concentration(ATP) 7.8e-05 M, concentration(Sedoheptulose 7-phosphate) 0 to 0.006 M, concentration(Phosphate) 0.0025 M, concentration(Mg2+) 0.003 M, Km(Sedoheptulose 7-phosphate) 0.00016 M
  - Sedoheptulose 7-phosphate + ATP => Sedoheptulose 1,7-bisphosphate + ADP; tissue liver; cofactor Mg2+; concentration(Sedoheptulose 7-phosphate) 0 to 0.006 M, concentration(ATP) 8.8e-05 M, concentration(Mg2+) 0.003 M, S_half(Sedoheptulose 7-phosphate) 0.00176 M
  - ATP + Sedoheptulose 7-phosphate => Sedoheptulose 1,7-bisphosphate + ADP; tissue liver; cofactor Mg2+; rate law Michaelis-Menten; pH 7.5, 25 °C; Km(Sedoheptulose 7-phosphate) 0.00066 M, concentration(Mg2+) 0.003 M, concentration(Sedoheptulose 7-phosphate) 0 to 0.006 M, concentration(ATP) 8.8e-05 M
Oryctolagus cuniculus: 6-phosphofructokinase (EC 2.7.1.11), PFKM (P00511). Source: Sedoheptulose-7-phosphate kinase activity of phosphofructokinase from the different tissues of rabbit (PMID 4272358).
  - ATP + Sedoheptulose 7-phosphate => ADP + Sedoheptulose 1,7-bisphosphate; tissue muscle; activated by Ammonium sulfate, Phosphate, AMP; cofactor Mg2+; rate law Michaelis-Menten; pH 7.5, 25 °C; concentration(Ammonium sulfate) 0.005 M, concentration(ATP) 0.001 M, concentration(AMP) 0.000185 M, concentration(Mg2+) 0.003 M, Km(Sedoheptulose 7-phosphate) 0.0006 M, concentration(Phosphate) 0.0025 M, concentration(Sedoheptulose 7-phosphate) 0 to 0.006 M
  - Sedoheptulose 7-phosphate + ATP => Sedoheptulose 1,7-bisphosphate + ADP; tissue muscle; cofactor Mg2+; concentration(Mg2+) 0.003 M, concentration(ATP) 0.001 M, S_half(Sedoheptulose 7-phosphate) 0.00436 M, concentration(Sedoheptulose 7-phosphate) 0 to 0.006 M
  - ATP + Sedoheptulose 7-phosphate => Sedoheptulose 1,7-bisphosphate + ADP; tissue muscle; cofactor Mg2+; concentration(ATP) 0.0001 M, concentration(Mg2+) 0.003 M, concentration(Sedoheptulose 7-phosphate) 0 to 0.006 M, S_half(Sedoheptulose 7-phosphate) 0.00708 M
  - ATP + Sedoheptulose 7-phosphate => ADP + Sedoheptulose 1,7-bisphosphate; tissue muscle; cofactor Mg2+; concentration(Sedoheptulose 7-phosphate) 0 to 0.006 M, concentration(ATP) 0.0001 M, concentration(Mg2+) 0.003 M, S_half(Sedoheptulose 7-phosphate) 0.00245 M